Protein: IRF7 (interferon regulatory factor 7)
Organism: Homo sapiens
Source: PhosphoSitePlus regulatory sites
Protein type: DNA-binding; Transcription factor
UniProt: Q92985

Modified sites with a known effect (11):
- K92 acetylation: TAERAGWkTNFRCAL | domain IRF | function: molecular association, regulation | other binding: DNA (disrupted) | PMID 12374802
- K375 ubiquitylation: ARRMGKCkVYWEVGG | domain IRF-3 | process: transcription, induced | note: increased levels of H3K27ac on IRF7 binding regions | PMID 35792897
- K444 ubiquitylation: DLSAGRPkEKSLVLV | domain IRF-3 | process: transcription, induced | PMID 18710948
- K446 ubiquitylation: SAGRPKEkSLVLVKL | domain IRF-3 | process: transcription, induced | PMID 18710948
- K452 ubiquitylation: EKSLVLVkLEPWLCR | domain IRF-3 | process: transcription, induced | PMID 18710948
- S471 phosphorylation: GTQREGVsSLDSSSL | process: transcription, inhibited | PMID 10893229
- S472 phosphorylation: TQREGVSsLDSSSLS | process: transcription, inhibited | PMID 10893229
- S477 phosphorylation: VSSLDSSsLSLCLSS | function: activity, induced; molecular association, regulation; intracellular localization; protein conformation | process: transcription, induced | protein binding: H4 (disrupted) | PMID 10893229; 25225665
- S479 phosphorylation: SLDSSSLsLCLSSAN | function: activity, induced; molecular association, regulation; intracellular localization; protein conformation | process: transcription, induced | protein binding: H4 (disrupted) | PMID 10893229; 25225665
- S483 phosphorylation: SSLSLCLsSANSLYD | process: transcription, inhibited | PMID 10893229
- S487 phosphorylation: LCLSSANsLYDDIEC | process: transcription, inhibited | PMID 10893229
